# 4-(gamma-L-glutamylamino)butanoate amidohydrolase
KEGG reaction R07419

Equation:
4-(L-gamma-Glutamylamino)butanoate + H2O <=> 4-Aminobutanoate + L-Glutamate

Compounds:
- H2O (C00001, H2O)
- L-Glutamate (C00025, C5H9NO4)
- 4-Aminobutanoate (C00334, C4H9NO2)
- 4-(L-gamma-Glutamylamino)butanoate (C15767, C9H16N2O5)

Substrate-product pairs:
- L-Glutamate / 4-(L-gamma-Glutamylamino)butanoate (RC00090)
- 4-Aminobutanoate / 4-(L-gamma-Glutamylamino)butanoate (RC00096)

Pathways:
- Arginine and proline metabolism (map00330)
- Metabolic pathways (map01100)

Modules:
- GABA biosynthesis, prokaryotes, putrescine => GABA (M00136)

Enzymes:
- gamma-glutamyl-gamma-aminobutyrate hydrolase (EC 3.5.1.94)

Orthologs:
- gamma-glutamyl-gamma-aminobutyrate hydrolase (puuD, K09473): E. coli puuD

Cross-references:
- RHEA: 19740
